Organism: Vibrio campbellii (strain ATCC BAA-1116)

Sub-pathway: 5-aminolevulinate from L-glutamyl-tRNA(Glu)
Step 1 of 2: Glutamyl-tRNA reductase, gene hemA (VIBHAR_01249), UniProt A7MY81, EC 1.2.1.70
  (S)-4-amino-5-oxopentanoate + tRNA(Glu) + NADP(+) = L-glutamyl-tRNA(Glu) + NADPH + H(+) [RHEA:12344]
  Evidence for the pathway: by sequence model
Step 2 of 2: Glutamate-1-semialdehyde 2,1-aminomutase, gene hemL (VIBHAR_03417), UniProt A7MUU9, EC 5.4.3.8
  (S)-4-amino-5-oxopentanoate = 5-aminolevulinate [RHEA:14265]
  Cofactors: pyridoxal 5'-phosphate
  Location: Cytoplasm
  Evidence for the pathway: by sequence model

Sub-pathway: coproporphyrinogen-III from 5-aminolevulinate
Step 2 of 4: Porphobilinogen deaminase, gene hemC (VIBHAR_00314), UniProt A7MXU9, EC 2.5.1.61
  4 porphobilinogen + H2O = hydroxymethylbilane + 4 NH4(+) [RHEA:13185]
  Cofactors: dipyrromethane
  Evidence for the pathway: by sequence model
Step 4 of 4: Uroporphyrinogen decarboxylase, gene hemE (VIBHAR_00219), UniProt A7N075, EC 4.1.1.37
  uroporphyrinogen III + 4 H(+) = coproporphyrinogen III + 4 CO2 [RHEA:19865]
  Location: Cytoplasm
  Evidence for the pathway: by sequence model

Sub-pathway: protoporphyrinogen-IX from coproporphyrinogen-III (O2 route)
Step 1 of 1: Oxygen-dependent coproporphyrinogen-III oxidase, gene hemF (VIBHAR_00383), UniProt A7N128, EC 1.3.3.3
  coproporphyrinogen III + O2 + 2 H(+) = protoporphyrinogen IX + 2 CO2 + 2 H2O [RHEA:18257]
  Cofactors: a divalent metal cation
  Location: Cytoplasm
  Function: Involved in the heme biosynthesis. Catalyzes the aerobic oxidative decarboxylation of propionate groups of rings A and B of coproporphyrinogen-III to yield the vinyl groups in protoporphyrinogen-IX.
  Evidence for the pathway: by sequence model

Pathway: protoporphyrin-IX biosynthesis (porphyrin-containing compound metabolism) in Vibrio campbellii (strain ATCC BAA-1116).
